Pathway figure: Base Excision Repair (BER) in mitochondria
Paper: Mitochondrial DNA Integrity: Role in Health and Disease. Priyanka Sharma, et al. Cells. 2019 Feb;8(2):100. PMC6406942, F2
Candidate Homo sapiens genes, from OCR of the figure and alias matching: NEIL1, NEIL3, NEIL2, SMUG1, OGG1, PNKP, POLG, IL1A
Candidate Mus musculus genes, from OCR of the figure and alias matching: Neil1, Neil3, Neil2, Smug1, Ogg1, ap, Pnkp, oh, Polg, Il1a

Caption: Base Excision Repair (BER) in mitochondria. Generation of free radicals induces DNA lesions in the form of oxidized bases, affecting base-pairing properties. Oxidative lesions are repaired via the BER pathway. BER is initiated by the activity of DNA glycosylases such as monofunctional glycosylases which recognize and cleave the N-glycosidic bond between the modified base and sugar, creating an abasic site and bifunctional glycosylases which have an additional intrinsic Apurinic/Apyrimidinic (AP)lyase activity. The incision of the AP site occurs via β elimination or β-δ elimination which is further processed by APE1 or PNKP, followed by gap-filling by DNA pol gamma (PolG). Once the AP site has been processed and the correct nucleotide recruited by PolG, the free DNA ends are ligated by DNA ligase III (LIG3).
